Pretetramid
KEGG compound C18295
Also called: Pretetramide

[Properties]
Formula: C19H13NO6
Exact mass: 351.0743
Mol weight: 351.31

[Reactions]
S-Adenosyl-L-methionine + Pretetramid <=> S-Adenosyl-L-homocysteine + 6-Methylpretetramide (R09189, EC 2.1.1.-)
Nonaketamide tricyclic intermediate <=> Pretetramid (R09196)

[Pathways]
Tetracycline biosynthesis (map00253)
Biosynthesis of type II polyketide products (map01057)
Metabolic pathways (map01100)
Biosynthesis of secondary metabolites (map01110)

[Modules]
Tetracycline/oxytetracycline biosynthesis, pretetramide => tetracycline/oxytetracycline (M00780)
Chlortetracycline biosynthesis, pretetramide => chlortetracycline (M00823)

[Cross-references]
PubChem: 103061477
